Type: protein
Organism: Homo sapiens

Targets:
1. [this protein] up-regulates Neurofilament bundle assembly (phenotype) (indirect). PMID 8376466
2. [this protein] is a component of Neurofilament L/M (complex). PMID 19468066

Regulator: NEFM
Identifier: P07197
Protein name: Neurofilament medium polypeptide